UDP-N-acetylmuramoyl-L-alanine---L-glutamate ligase
EC 6.3.2.53
Class: Ligases > Forming carbon-nitrogen bonds > Acid-D-amino-acid ligases (peptide synthases)
Systematic name: UDP-N-acetylmuramoyl-L-alanine---L-glutamate ligase (ADP-forming)
Also called: murD2 (gene name); UDP-N-acetyl-alpha-D-muramoyl-L-alanyl-L-glutamate synthetase; UDP-MurNAc-L-Ala-L-Glu synthetase

Reaction
  ATP + UDP-N-acetyl-alpha-D-muramoyl-L-alanine + L-glutamate = ADP + phosphate + UDP-N-acetyl-alpha-D-muramoyl-L-alanyl-L-glutamate

Reactions in KEGG
  ATP + UDP-N-acetylmuramoyl-L-alanine + L-Glutamate <=> ADP + Orthophosphate + UDP-N-acetyl-alpha-D-muramoyl-L-alanyl-L-glutamate (R12272)

Substrates
  ATP; UDP-N-acetyl-alpha-D-muramoyl-L-alanine; L-glutamate

Products
  ADP; phosphate; UDP-N-acetyl-alpha-D-muramoyl-L-alanyl-L-glutamate

Pathways
  Peptidoglycan biosynthesis (map00550)
  Metabolic pathways (map01100)

Comment
  The enzyme, characterized from the bacterium Xanthomonas oryzae, catalyses the ligation of a terminal L-glutamate to UDP-N-acetyl-alpha-D-muramoyl-L-alanine. The combined activity of this enzyme and EC 5.1.1.23, UDP-N-acetyl-alpha-D-muramoyl-L-alanyl-L-glutamate epimerase, provides an alternative route for incorporating D-glutamate into peptidoglycan, replacing the more common combination of EC 5.1.1.3, glutamate racemase, and EC 6.3.2.9, UDP-N-acetylmuramoyl-L-alanine---D-glutamate ligase.

Orthologs
  UDP-N-acetylmuramoyl-L-alanine---L-glutamate ligase (murD2, K23169)

History
  EC 6.3.2.53 created 2018

References
  Feng R et al. A Glycopeptidyl-Glutamate Epimerase for Bacterial Peptidoglycan Biosynthesis. J Am Chem Soc 139:4243-4245 (2017) PMID:28294606
